Aurora B activity suppresses breakage of chromosomes trapped in the midbody and stabilizes the midbody to prevent tetraploidization caused by furrow regression
The chromosomal passenger complex (CPC) as a key orchestrator of orderly mitotic exit and cytokinesis. Mayumi Kitagawa, et al. Front Cell Dev Biol. 2015;3:14. PMC4350427, F4

Aurora B activity suppresses breakage of chromosomes trapped in the midbody and stabilizes the midbody to prevent tetraploidization caused by furrow regression. In contrast to cleavage furrow formation and ingression, the inhibition of Aurora B activity at the stage of abscission facilitates fission of the intercellular bridge, indicating that Aurora B activity must decrease enough to allow abscission to occur. This mechanism may also prevent chromosome breakage and protect cells from tetraploidization. This delay in abscission (called the abscission checkpoint) requires sustained Aurora B activity, and its downstream targets include MKLP1 and the ESCRT component CHMP4C. Aurora B phosphorylation of MKLP1 seems to stabilize the integrity of the midbody and intercellular bridge. Aurora B phosphorylation of CHMP4C on Ser210 imposes an abscission delay in response to a chromosome bridge that is trapped in the midbody. In concert with CHMP4C, ANCHR prevents VPS4 relocalization from the midbody ring to the abscission zone while it is relieved following the inactivation of Aurora B, thereby promoting membrane scission. However, it is unclear whether MKLP1, CHMP4C, and ANCHR-VPS4 act in the same pathway or whether they function independently downstream of Aurora B activity. Additionally, whether phosphatases antagonize Aurora B activity to promote abscission remains unknown.
